ACTG2
Organism: Homo sapiens

Complexes listed under this subunit:
ACTG2 x5 [PDB; PDB:8v2o, PDB:8v30, PDB:8v2z]